(1R,2S)-Naphthalene epoxide (cpd10483) in ModelSEED biochemistry

formula C10H8O, charge 0, mass 144.0; SMILES C1=C[C@@H]2O[C@@H]2c2ccccc21; InChIKey XQIJIALOJPIKGX-VHSXEESVSA-N

Synonyms: (1R,2S)-Naphthalene 1,2-oxide

KEGG C14786

Formed in:
- NADPH + O2 + H+ + Naphthalene => H2O + NADP + (1R,2S)-Naphthalene epoxide (rxn04807, EC 1.14.14.1)
- cis-1,2-Dihydronaphthalene-1,2-diol => H2O + (1R,2S)-Naphthalene epoxide (rxn15643, EC 3.3.2.9)
- trans-1,2-Dihydronaphthalene-1,2-diol => H2O + (1R,2S)-Naphthalene epoxide (rxn15644, EC 3.3.2.9)
Consumed in:
- GSH + (1R,2S)-Naphthalene epoxide <=> (1R)-Hydroxy-(2R)-glutathionyl-1,2-dihydronaphthalene (rxn04809, EC 2.5.1.18)
- (1R,2S)-Naphthalene epoxide => 1-Naphthol (rxn04816)
- (1R,2S)-Naphthalene epoxide => 2-Naphthol (rxn04818)
- H2O + (1R,2S)-Naphthalene epoxide <=> 1,2-Dihydronaphthalene-1,2-diol (rxn04820, EC 3.3.2.9)